Drug: Mardepodect (USAN/INN)
KEGG drug D11171

[Properties]
  Formula: C25H20N4O
  Exact mass: 392.1637
  Mol weight: 392.45

[Efficacy]
  Neuroprotectant, Phosphodiesterase inhibitor

[Targets]
  PDE10A

[Pathways of the targets]
  cAMP signaling pathway (hsa04024)

[Classification]
  Target-based classification of drugs > Enzymes > Hydrolases (EC3) > Phosphodiesterases > PDE10A

[Comment]
  Treatment of Huntington's disease

[Cross-references]
  CAS: 898562-94-2
  PubChem: 376219095
  PDB-CCD: PF9[PDBj]
